Compound: (24E)-3alpha,7alpha,12alpha-Trihydroxy-5beta-cholest-24-enoyl-CoA
KEGG compound C05460
Also called: 3alpha,7alpha,12alpha-Trihydroxy-5beta-cholest-24-enoyl-CoA

## Properties
- Formula: C48H78N7O20P3S
- Exact mass: 1197.4235
- Mol weight: 1198.16

## Reactions
- 3alpha,7alpha,12alpha-Trihydroxy-5beta-cholestanoyl-CoA + FAD <=> (24E)-3alpha,7alpha,12alpha-Trihydroxy-5beta-cholest-24-enoyl-CoA + FADH2 (R04592, EC 1.3.99.-)
- (24R,25R)-3alpha,7alpha,12alpha,24-Tetrahydroxy-5beta-cholestanoyl-CoA <=> (24E)-3alpha,7alpha,12alpha-Trihydroxy-5beta-cholest-24-enoyl-CoA + H2O (R04813, EC 4.2.1.107)
- (25S)-3alpha,7alpha,12alpha-Trihydroxy-5beta-cholestan-26-oyl-CoA + Acceptor <=> (24E)-3alpha,7alpha,12alpha-Trihydroxy-5beta-cholest-24-enoyl-CoA + Reduced acceptor (R08735, EC 1.17.99.3)

## Pathways
- Primary bile acid biosynthesis (map00120)
- Metabolic pathways (map01100)

## Modules
- Bile acid biosynthesis, cholesterol => cholate/chenodeoxycholate (M00104)
- beta-Oxidation, peroxisome, tri/dihydroxycholestanoyl-CoA => choloyl/chenodeoxycholoyl-CoA (M00862)

## Classification
- Lipids > ST  Sterol lipids > ST04 Bile acids and derivatives > ST0403 C27 bile acids, alcohols, and derivatives

## Cross-references
- PubChem: 7820
- ChEBI: 27505
- LIPIDMAPS: LMST04030229
- J-GLOBAL: J2.755.972G
